A KEGG ortholog group

Diseases:
- Deafness, autosomal recessive (H00605)

Functional classification:
- KEGG Orthology (KO) > Brite Hierarchies > Protein families: signaling and cellular processes > Cell adhesion molecules
- Cell adhesion molecules > Immunoglobulin superfamily > MPZ family

This ortholog is myelin protein zero-like protein 2.
KEGG ortholog K27316
Symbol: MPZL2

Genes in model organisms:
- Homo sapiens (human): MPZL2
- Mus musculus (house mouse): Mpzl2
- Rattus norvegicus (rat): Mpzl2
- Danio rerio (zebrafish): mpzl2b

References:
- Guttinger M et al. Epithelial V-like antigen (EVA), a novel member of the immunoglobulin superfamily, expressed in embryonic epithelia with a potential role as homotypic  adhesion molecule in thymus histogenesis. J Cell Biol 141:1061-71 (1998) PMID:9585423
